Compound: Demethylbellidifolin
KEGG compound C10056
Also called: 1,3,5,8-Tetrahydroxyxanthone

[Properties]
  Formula: C13H8O6
  Exact mass: 260.0321
  Mol weight: 260.20

[Classification]
  Lipids > PK  Polyketides > PK13 Aromatic polyketides > PK1306 Dibenzofurans, griseofulvins, dibenzopyrans and xanthones
  Phytochemical compounds > Polyketides > Pyrones > Xanthenes

[Cross-references]
  CAS: 2980-32-7
  PubChem: 12242
  KNApSAcK: C00002946
  PDB-CCD: EKU[PDBj]
  NIKKAJI: J167.473K
